A biosynthetic gene cluster
Organism: Aspergillus terreus NIH2624 (NCBI taxon 341663)
Biosynthetic class: terpene
Locus: CH476597.1, positions 2170787-2176233. Evidence linking the locus to the compound: Heterologous expression; Enzymatic assays
Annotation: completeness unknown, quality questionable.

Genes, in cluster order
- ATEG_03567 (EAU36841.1; 408 aa, - strand): predicted protein. predicted role: biosynthetic, additional; domains p450
- ATEG_03568 (EAU36842.1; 773 aa, + strand): predicted protein. predicted role: biosynthetic, additional

References: PMID 34085529

This cluster makes preaspterpenacid I (MIBiG BGC0002736).

Compounds
- preaspterpenacid I